Candidate Homo sapiens genes, from OCR of the figure and alias matching: TRPC6, ITGB3, RAC1, CDC42
Candidate Mus musculus genes, from OCR of the figure and alias matching: Trpc6, Itgb3, Rac1, Cdc42

Caption: Signal molecules regulating CaN activity to mediate podocyte injury. (1) AT1-AA induces podocyte injury via activation of the TRPC6- Ca2+/CaN pathway. (2) Ang II contributes to podocyte injury by increasing TRPC6 expression, which activates CaN/NFAT signaling. (3) Ang II induces Ca2+/CaN signaling and podocyte injury by downregulating miR-30 family members. (4) RANK promotes podocyte injury by activating Ca2+/CaN/NFAT signaling. (5) MiR-30 family members inhibit uPAR-ITGB3 signaling activation through the CaN/NFAT pathway.
Paper: Calcineurin in development and disease. Lei Chen, et al. Genes Dis. 2022 Jul;9(4):915-927. PMC9170610, F3
Pathway figure: Calcineurin in development and disease
